Nup62: innate immunity interactions
Curated in InnateDB. Organism: Mus musculus.

- Complex of 291 interactors (physical association; G3bp1 rna, Mug1 rna, Sepsecs rna, Kif24 rna, Rtn3 rna, Tmem210 rna, Bpifb5 rna, Bcas1 rna, Mamld1 rna, 4933411K16Rik rna, Mfge8 rna, Tead3 rna, Cope rna, P4htm rna, Dnttip1 rna, Rab11fip2 rna, Dnajc10 rna, Src rna, Fbxo28 rna, Fstl4 rna, Mrpl15 rna, Zc3h10 rna, Mob3b rna, Mt4 rna, Bdkrb1 rna, Hmox1 rna, 6030452D12Rik rna, Ubr3 rna, Ikbke rna, Ctnna1 rna, Dcaf7 rna, Kndc1 rna, Camk1g rna, Dcaf5 rna, Hira rna, Ranbp2 rna, Kpnb1 rna, Mink1 rna, BC025446 rna, 1700019G17Rik rna, Ddx17 rna, Taar9 rna, Pgf rna, Mapk8ip2 rna, Rps2 rna, Slc25a4 rna, Chid1 rna, Slc25a1 rna, Pycrl rna, Tmprss3 rna, Gm6460 rna, Draxin rna, Tnxb rna, Fus rna, Rangap1 rna, Stk17b rna, Gtpbp6 rna, Fgfr4 rna, Miox rna, 2310061C15Rik rna, Tnrc6c rna, Nlrc5 rna, Epn1 rna, Dlst rna, Neu1 rna, Asb13 rna, Rere rna, Luc7l2 rna, Srsf1 rna, Ccnc rna, Ebf4 rna, Chd4 rna, Mknk2 rna, Hadh rna, Scarf2 rna, 2310036O22Rik rna, Acsf2 rna, Cxcr4 rna, Ddi2 rna, Mtch2 rna, Zfp692 rna, Ifngr2 rna, March6 rna, Rundc3a rna, Snhg3 rna, Kpna2 rna, Sox15 rna, BC005537 rna, Hdac10 rna, Pcsk7 rna, Npm3 rna, Pfkl rna, Gabarap rna, Serpina10 rna, Ddx51 rna, Sdk2 rna, Csnk1g2 rna, Pi4ka rna, Rnf115 rna, Sumo3 rna, Gnpat rna, Masp2 rna, Tbrg4 rna, Vamp2 rna, Sdf2l1 rna, Alg9 rna, Cth rna, Parvg rna, Tssk5 rna, Sh3rf1 rna, Zranb2 rna, Sec24c rna, Recql5 rna, Psmd6 rna, Parl rna, Rsl24d1 rna, Rnf5 rna, Mdn1 rna, Rab4b rna, Rexo1 rna, Thumpd3 rna, Atp13a2 rna, Pou2af1 rna, Timm23 rna, Chd3 rna, Tmbim6 rna, Ifrd2 rna, Srsf5 rna, Gnas rna, Smg5 rna, Hnrnpab rna, Mal rna, Pex19 rna, Srpr rna, Rnf4 rna, Olfr1163 rna, Traf2 rna, Bap1 rna, Aspa rna, Shisa5 rna, Acaca rna, Ddx50 rna, Olfr684 rna, Rbx1 rna, Coq6 rna, Dtnb rna, Eif4g1 rna, Morc2a rna, Opn5 rna, Anapc2 rna, Lrrc33 rna, Rabggtb rna, Pdia6 rna, Tcf3 rna, Glt8d1 rna, Wdr61 rna, Inhbb rna, Adnp2 rna, Ilf3 rna, Ubp1 rna, Ranbp3 rna, R3hdm1 rna, Mcm7 rna, Xrn2 rna, Hiat1 rna, Mcm4 rna, Pa2g4 rna, P2rx4 rna, Dand5 rna, Slc29a1 rna, Elovl1 rna, Ccna2 rna, Rbm38 rna, Dtymk rna, Appbp2 rna, ORF61 rna, Mef2d rna, Mkrn1 rna, Tkt rna, Ddx49 rna, Dgkz rna, Amy1 rna, Nat10 rna, Ankzf1 rna, Cabin1 rna, Ptp4a2 rna, Lactb2 rna, Pml rna, Imp3 rna, Polr2d rna, Bst2 rna, Emd rna, 2010204K13Rik rna, D4Wsu53e rna, Lrrc71 rna, Rcl1 rna, Arhgap23 rna, Ahcy rna, Bhlhe40 rna, Cyb5r1 rna, Bag3 rna, Ivns1abp rna, Lphn1 rna, Ak2 rna, Spcs3 rna, Tug1 rna, Nedd8 rna, B4galt1 rna, Pitpnm2 rna, 2410001C21Rik rna, Actc1 rna, Rasal1 rna, Rnf123 rna, TDPOZ1 rna, 1300001I01Rik rna, Xrcc6bp1 rna, Rer1 rna, Cyb5b rna, Pcnp rna, Stmn1 rna, Nup62 rna, Gna11 rna, Ncapd2 rna, Dpp7 rna, Vipas39 rna, Arfgap1 rna, Cd72 rna, Mll2 rna, Klhdc2 rna, Mll3 rna, Rmnd1 rna, 2810008D09Rik rna, Wdr77 rna, Slc35c2 rna, Tlk2 rna, Pdcd6 rna, Irf3 rna, Rgl2 rna, Rrnad1 rna, Clk1 rna, BC005624 rna, Zcchc17 rna, Fermt3 rna, Dync1li1 rna, Ing4 rna, Ace rna, Mettl22 rna, Tef rna, Dnaja3 rna, Pafah1b3 rna, Pdcd11 rna, Atp2a1 rna, Sall1 rna, Ctsa rna, Atg4d rna, Rbm6 rna, Slc25a12 rna, Psmb7 rna, Dctn2 rna, Ino80 rna, Chtop rna, Fbxl3 rna, Bmi1 rna, Csnk1d rna, Arl1 rna, Clcn4-2 rna, Tuba3a rna, Oxct1 rna, Trim25 rna, Tbc1d23 rna, Pnp rna, Mbtd1 rna, Trim11 rna, Akt3 rna, Kif1c rna, Prpsap1 rna, Smap2 rna, Larp1 rna, Olfr456 rna, Supt4h1 rna, Spata2 rna, Uhrf1bp1l rna, Sae1 rna). rna immunoprecipitation, B cell, spleen, PMID 23553835